DPPA2 (developmental pluripotency associated 2)
Signalling relations curated in SPIKE. Organism: Homo sapiens.

Interacts with: SDCBP2 (IP) [PMID 16189514]; DPPA2 (Y2H) [PMID 16189514]; DPPA2 (Y2H) [PMID 16189514]; VTA1 (IP) [PMID 16189514]; PLOD3 (IP) [PMID 16189514]; FXR2 (IP) [PMID 16189514, 16713569]; AP2M1 (IP) [PMID 16189514, 16713569]; DVL3 (IP) [PMID 16189514]; DVL2 (IP) [PMID 16189514, 16713569]; ZNF250 (IP) [PMID 16189514]; ZCCHC10 (IP) [PMID 16189514]; SETD5 (Y2H) [PMID 16189514]; DPPA4 (IP) [PMID 16189514]; MOAP1 (IP) [PMID 16189514, 16713569]; U2AF2 (IP) [PMID 16189514, 16713569]; MCM10 (IP) [PMID 16189514]; PBXIP1 (IP) [PMID 16189514, 16713569]; SPOP (IP) [PMID 16189514]